Scp160-dependent mRNA trafficking mediates pheromone gradient sensing and chemotropism in yeast
Scp160-dependent mRNA trafficking mediates pheromone gradient sensing and chemotropism in yeast. Rita Gelin-Licht, et al. Cell Rep. ;1(5):483-494. PMC3406329, F7

Left panel - Untreated budding yeast cells have the inactive α-factor pheromone receptor (Ste2) present at the cell surface in a complex with the inactive G protein α, β, γ subunits (e.g. Gpa1-GDP, Ste18, Ste4, respectively). Scp160 binds to mRNAs, interacts either directly or indirectly with a myosin motor protein (i.e. Myo4), and resides on cortical ER (cER) membranes. The existence of a putative adaptor required for Scp160 to bind to ER membranes and/or the myosin motor is illustrated. Center panel – Upon pheromone (α-factor) binding to the receptor, GDP-GTP catalyzed exchange on Gpa1 results in the release of Ste18/Ste4 to activate MAP kinase cascade involved in actin polarization, cell wall integrity, and cell cycle control (not shown). In addition, Gpa1-GTP binds to Scp160 and increases the amount of associated mRNAs (i.e. SRO7, SEC3, FUS3, STE7, etc.). Right panel – Scp160 and cER are targeted to the shmoo tip, perhaps via Myo4, along actin filaments oriented along the polarization axis via Ste18/Ste4 signaling. mRNA and cER delivery allows for the localized translation and enrichment of polarity/secretion and mating pathway components at the site of polarization (to facilitate shmoo growth).

Automatic matches of the figure's words to Homo sapiens gene names (unchecked): ACTA2, ACTA1, ACTG1, ACTB, ACTG2, ACTC1
